Regulated entity: RND3
Type: protein
Organism: Homo sapiens
Identifier: P61587
Protein name: Rho-related GTP-binding protein RhoE

Curated causal relations that act on it:
- ROCK1 (Rho-associated protein kinase 1) up-regulates RND3 by phosphorylation at Ser11 (RRASQKLsSKSIMDP).
  Evidence (PMID 15775972; Homo sapiens): We show that rock phosphorylates endogenous rhoe at serine 11 upon cell stimulation with platelet-derived growth factor. Phosphorylation has no effect on rhoe binding to rock i, but instead increases rhoe protein stability.
- PRKCA (Protein kinase C alpha type) down-regulates the activity of RND3 by phosphorylation.
  Evidence (PMID 19723022; Homo sapiens): PKCalpha dependent Rnd3 phosphorylation downregulates Rnd3 inhibitory activity and leads to increased signaling through the Rho-ROCK pathway. We further show that PKCα directly phosphorylates Rnd3 in an in vitro kinase assay.